One subsystem of iSSON_1240, a genome-scale metabolic model of Shigella sonnei Ss046: 307 reactions and 206 genes (part 2 of 2).

161. L-leucine reversible transport via proton symport (periplasm)
   H+ [periplasm] + L-Leucine [periplasm] ⇌ H+ [cytosol] + L-Leucine [cytosol]
   Genes: brnQ [SSON_0378]

162. Lipoate transport via proton symport (periplasm)
   H+ [periplasm] + Lipoate [periplasm] → H+ [cytosol] + Lipoate [cytosol]

163. L-Lyxose transport via proton symport (periplasm)
   H+ [periplasm] + L-Lyxose [periplasm] → H+ [cytosol] + L-Lyxose [cytosol]
   Genes: rhaT [SSON_4077]

164. D-Malate transport via proton symport (2 H) (periplasm)
   2 H+ [periplasm] + D-Malate [periplasm] → 2 H+ [cytosol] + D-Malate [cytosol]
   Genes: dctA [SSON_3863]

165. Maltohexaose transport via ABC system (periplasm)
   ATP [cytosol] + H2O [cytosol] + Maltohexaose [periplasm] → ADP [cytosol] + H+ [cytosol] + Maltohexaose [cytosol] + Phosphate [cytosol]
   Genes: malE [SSON_4212] and malF [SSON_4211] and malG [SSON_4210] and malK [SSON_4213]

166. Maltopentaose transport via ABC system (periplasm)
   ATP [cytosol] + H2O [cytosol] + Maltopentaose [periplasm] → ADP [cytosol] + H+ [cytosol] + Maltopentaose [cytosol] + Phosphate [cytosol]
   Genes: malE [SSON_4212] and malF [SSON_4211] and malG [SSON_4210] and malK [SSON_4213]

167. Maltotriose transport via ABC system (periplasm), EC 3.6.3
   ATP [cytosol] + H2O [cytosol] + Maltotriose [periplasm] → ADP [cytosol] + H+ [cytosol] + Maltotriose [cytosol] + Phosphate [cytosol]
   Genes: malE [SSON_4212] and malF [SSON_4211] and malG [SSON_4210] and malK [SSON_4213]

168. Maltotetraose transport via ABC system (periplasm), EC 3.6.3
   ATP [cytosol] + H2O [cytosol] + Maltotetraose [periplasm] → ADP [cytosol] + H+ [cytosol] + Maltotetraose [cytosol] + Phosphate [cytosol]
   Genes: malE [SSON_4212] and malF [SSON_4211] and malG [SSON_4210] and malK [SSON_4213]

169. Maltose transport via ABC system (periplasm), EC 3.6.3.19
   ATP [cytosol] + H2O [cytosol] + Maltose [periplasm] → ADP [cytosol] + H+ [cytosol] + Maltose [cytosol] + Phosphate [cytosol]
   Genes: malE [SSON_4212] and malF [SSON_4211] and malG [SSON_4210] and malK [SSON_4213]

170. Maltose transport via PEP:Pyr PTS (periplasm)
   Maltose [periplasm] + Phosphoenolpyruvate [cytosol] → Maltose 6'-phosphate [cytosol] + Pyruvate [cytosol]
   Genes: crr [SSON_2506] and malX [SSON_1537] and ptsH [SSON_2504] and ptsI [SSON_2505]

171. Melibiose transport in via antiport (periplasm)
   H+ [periplasm] + Melibiose [cytosol] → H+ [cytosol] + Melibiose [periplasm]
   Genes: ydeA [SSON_1600]

172. Mannose-6-phosphate transport via phosphate antiport (periplasm)
   D-Mannose 6-phosphate [periplasm] + 2 Phosphate [cytosol] → D-Mannose 6-phosphate [cytosol] + 2 Phosphate [periplasm]
   Genes: uhpT [SSON_3620]

173. D-gluconate transport via proton symport, reversible (periplasm)
   D-Gluconate [periplasm] + H+ [periplasm] ⇌ D-Gluconate [cytosol] + H+ [cytosol]
   Genes: gntU [SSON_3678] or gntT [SSON_3547] or idnT [SSON_4450]

174. 2-O-alpha-mannosyl-D-glycerate transport via PEP:Pyr PTS (periplasm)
   2(alpha-D-Mannosyl)-D-glycerate [periplasm] + Phosphoenolpyruvate [cytosol] → 2(alpha-D-Mannosyl-6-phosphate)-D-glycerate [cytosol] + Pyruvate [cytosol]
   Genes: hrsA [SSON_0682] and ptsH [SSON_2504] and ptsI [SSON_2505]

175. Methanol reversible transport via diffusion (periplasm)
   Methanol [periplasm] ⇌ Methanol [cytosol]
   Genes: none (spontaneous)

176. D-methionine transport via ABC system (periplasm)
   ATP [cytosol] + H2O [cytosol] + D-Methionine [periplasm] → ADP [cytosol] + H+ [cytosol] + D-Methionine [cytosol] + Phosphate [cytosol]
   Genes: yaeE [SSON_0212] and abc [SSON_0213] and yaeC [SSON_0211]

177. D-mannose transport via PEP:Pyr PTS (periplasm)
   D-Mannose [periplasm] + Phosphoenolpyruvate [cytosol] → D-Mannose 6-phosphate [cytosol] + Pyruvate [cytosol]
   Genes: manX [SSON_1343] and manY [SSON_1342] and manZ [SSON_1341] and ptsH [SSON_2504] and ptsI [SSON_2505]

178. L-methionine S-oxide transport via ABC system (periplasm)
   ATP [cytosol] + H2O [cytosol] + L-Methionine Sulfoxide [periplasm] → ADP [cytosol] + H+ [cytosol] + L-Methionine Sulfoxide [cytosol] + Phosphate [cytosol]

179. L-methionine R-oxide transport via ABC system (periplasm)
   ATP [cytosol] + H2O [cytosol] + L-methionine-R-sulfoxide [periplasm] → ADP [cytosol] + H+ [cytosol] + L-methionine-R-sulfoxide [cytosol] + Phosphate [cytosol]

180. L-methionine transport via ABC system (periplasm)
   ATP [cytosol] + H2O [cytosol] + L-Methionine [periplasm] → ADP [cytosol] + H+ [cytosol] + L-Methionine [cytosol] + Phosphate [cytosol]
   Genes: yaeE [SSON_0212] and abc [SSON_0213] and yaeC [SSON_0211]

181. Mannitol transport via PEP:Pyr PTS (periplasm)
   D-Mannitol [periplasm] + Phosphoenolpyruvate [cytosol] → D-Mannitol 1-phosphate [cytosol] + Pyruvate [cytosol]
   Genes: mtlA [SSON_3809] and ptsH [SSON_2504] and ptsI [SSON_2505]

182. D-glucarate transport via proton symport, reversible (periplasm)
   D-Glucarate [periplasm] + H+ [periplasm] ⇌ D-Glucarate [cytosol] + H+ [cytosol]
   Genes: yhaU [SSON_3282] or SSON_2946

183. Manganese (Mn+2) transport in via proton symport (periplasm)
   H+ [periplasm] + Manganese [periplasm] → H+ [cytosol] + Manganese [cytosol]
   Genes: SSON_2484

184. Methanesulfonate transport via ABC system (periplasm)
   ATP [cytosol] + H2O [cytosol] + Methanesulfonate [periplasm] → ADP [cytosol] + H+ [cytosol] + Methanesulfonate [cytosol] + Phosphate [cytosol]
   Genes: ycbO [SSON_0939] and ycbE [SSON_0936] and ycbM [SSON_0937]

185. Nicotinic acid uptake (periplasm)
   Nicotinate [periplasm] → Nicotinate [cytosol]

186. Orotate transport via proton symport (2 H) (periplasm)
   2 H+ [periplasm] + Orotate [periplasm] → 2 H+ [cytosol] + Orotate [cytosol]
   Genes: dctA [SSON_3863]

187. Phosphatidate transport via ABC system (n-C12:0, periplasm)
   ATP [cytosol] + H2O [cytosol] + 1,2-didodecanoyl-sn-glycerol 3-phosphate [cytosol] → ADP [cytosol] + H+ [cytosol] + 1,2-didodecanoyl-sn-glycerol 3-phosphate [periplasm] + Phosphate [cytosol]
   Genes: msbA [SSON_0916]

188. Phosphatidate transport via ABC system (n-C14:0, periplasm)
   ATP [cytosol] + H2O [cytosol] + 1,2-ditetradecanoyl-sn-glycerol 3-phosphate [cytosol] → ADP [cytosol] + H+ [cytosol] + 1,2-ditetradecanoyl-sn-glycerol 3-phosphate [periplasm] + Phosphate [cytosol]
   Genes: msbA [SSON_0916]

189. Phosphatidate transport via ABC system (n-C14:1, periplasm)
   ATP [cytosol] + H2O [cytosol] + 1,2-ditetradec-7-enoyl-sn-glycerol 3-phosphate [cytosol] → ADP [cytosol] + H+ [cytosol] + 1,2-ditetradec-7-enoyl-sn-glycerol 3-phosphate [periplasm] + Phosphate [cytosol]
   Genes: msbA [SSON_0916]

190. Phosphatidate transport via ABC system (n-C16:0, periplasm)
   ATP [cytosol] + H2O [cytosol] + 1,2-dihexadecanoyl-sn-glycerol 3-phosphate [cytosol] → ADP [cytosol] + H+ [cytosol] + 1,2-dihexadecanoyl-sn-glycerol 3-phosphate [periplasm] + Phosphate [cytosol]
   Genes: msbA [SSON_0916]

191. Phosphatidate transport via ABC system (n-C16:1, periplasm)
   ATP [cytosol] + H2O [cytosol] + 1,2-dihexadec-9-enoyl-sn-glycerol 3-phosphate [cytosol] → ADP [cytosol] + H+ [cytosol] + 1,2-dihexadec-9-enoyl-sn-glycerol 3-phosphate [periplasm] + Phosphate [cytosol]
   Genes: msbA [SSON_0916]

192. Phosphatidate transport via ABC system (n-C18:0, periplasm)
   ATP [cytosol] + H2O [cytosol] + 1,2-dioctadecanoyl-sn-glycerol 3-phosphate [cytosol] → ADP [cytosol] + H+ [cytosol] + 1,2-dioctadecanoyl-sn-glycerol 3-phosphate [periplasm] + Phosphate [cytosol]
   Genes: msbA [SSON_0916]

193. Phosphatidate transport via ABC system (n-C18:1, periplasm)
   ATP [cytosol] + H2O [cytosol] + 1,2-dioctadec-11-enoyl-sn-glycerol 3-phosphate [cytosol] → ADP [cytosol] + H+ [cytosol] + 1,2-dioctadec-11-enoyl-sn-glycerol 3-phosphate [periplasm] + Phosphate [cytosol]
   Genes: msbA [SSON_0916]

194. Phenylacetaldehyde reversible transport via proton symport (periplasm)
   H+ [periplasm] + Phenylacetaldehyde [periplasm] ⇌ H+ [cytosol] + Phenylacetaldehyde [cytosol]

195. Phosphatidylethanolamine transport via ABC system (n-C12:0, periplasm)
   ATP [cytosol] + H2O [cytosol] + Phosphatidylethanolamine (didodecanoyl, n-C12:0) [cytosol] → ADP [cytosol] + H+ [cytosol] + Phosphatidylethanolamine (didodecanoyl, n-C12:0) [periplasm] + Phosphate [cytosol]
   Genes: msbA [SSON_0916]

196. Phosphatidylethanolamine transport via ABC system (n-C14:0, periplasm)
   ATP [cytosol] + H2O [cytosol] + Phosphatidylethanolamine (ditetradecanoyl, n-C14:0) [cytosol] → ADP [cytosol] + H+ [cytosol] + Phosphatidylethanolamine (ditetradecanoyl, n-C14:0) [periplasm] + Phosphate [cytosol]
   Genes: msbA [SSON_0916]

197. Phosphatidylethanolamine transport via ABC system (n-C14:1, periplasm)
   ATP [cytosol] + H2O [cytosol] + Phosphatidylethanolamine (ditetradec-7-enoyl, n-C14:1) [cytosol] → ADP [cytosol] + H+ [cytosol] + Phosphatidylethanolamine (ditetradec-7-enoyl, n-C14:1) [periplasm] + Phosphate [cytosol]
   Genes: msbA [SSON_0916]

198. Phosphatidylethanolamine transport via ABC system (n-C16:0, periplasm)
   ATP [cytosol] + H2O [cytosol] + Phosphatidylethanolamine (dihexadecanoyl, n-C16:0) [cytosol] → ADP [cytosol] + H+ [cytosol] + Phosphatidylethanolamine (dihexadecanoyl, n-C16:0) [periplasm] + Phosphate [cytosol]
   Genes: msbA [SSON_0916]

199. Phosphatidylethanolamine transport via ABC system (n-C16:1, periplasm)
   ATP [cytosol] + H2O [cytosol] + Phosphatidylethanolamine (dihexadec-9enoyl, n-C16:1) [cytosol] → ADP [cytosol] + H+ [cytosol] + Phosphatidylethanolamine (dihexadec-9enoyl, n-C16:1) [periplasm] + Phosphate [cytosol]
   Genes: msbA [SSON_0916]

200. Phosphatidylethanolamine transport via ABC system (n-C18:0, periplasm)
   ATP [cytosol] + H2O [cytosol] + Phosphatidylethanolamine (dioctadecanoyl, n-C18:0) [cytosol] → ADP [cytosol] + H+ [cytosol] + Phosphatidylethanolamine (dioctadecanoyl, n-C18:0) [periplasm] + Phosphate [cytosol]
   Genes: msbA [SSON_0916]

201. Phosphatidylethanolamine transport via ABC system (n-C18:1, periplasm)
   ATP [cytosol] + H2O [cytosol] + Phosphatidylethanolamine (dioctadec-11-enoyl, n-C18:1) [cytosol] → ADP [cytosol] + H+ [cytosol] + Phosphatidylethanolamine (dioctadec-11-enoyl, n-C18:1) [periplasm] + Phosphate [cytosol]
   Genes: msbA [SSON_0916]

202. Phosphatidylglycerol transport via ABC system (n-C12:0, periplasm)
   ATP [cytosol] + H2O [cytosol] + Phosphatidylglycerol (didodecanoyl, n-C12:0) [cytosol] → ADP [cytosol] + H+ [cytosol] + Phosphatidylglycerol (didodecanoyl, n-C12:0) [periplasm] + Phosphate [cytosol]
   Genes: msbA [SSON_0916]

203. Phosphatidylglycerol transport via ABC system (n-C14:0, periplasm)
   ATP [cytosol] + H2O [cytosol] + Phosphatidylglycerol (ditetradecanoyl, n-C14:0) [cytosol] → ADP [cytosol] + H+ [cytosol] + Phosphatidylglycerol (ditetradecanoyl, n-C14:0) [periplasm] + Phosphate [cytosol]
   Genes: msbA [SSON_0916]

204. Phosphatidylglycerol transport via ABC system (n-C14:1, periplasm)
   ATP [cytosol] + H2O [cytosol] + Phosphatidylglycerol (ditetradec-7-enoyl, n-C14:1) [cytosol] → ADP [cytosol] + H+ [cytosol] + Phosphatidylglycerol (ditetradec-7-enoyl, n-C14:1) [periplasm] + Phosphate [cytosol]
   Genes: msbA [SSON_0916]

205. Phosphatidylglycerol transport via ABC system (n-C16:0, periplasm)
   ATP [cytosol] + H2O [cytosol] + Phosphatidylglycerol (dihexadecanoyl, n-C16:0) [cytosol] → ADP [cytosol] + H+ [cytosol] + Phosphatidylglycerol (dihexadecanoyl, n-C16:0) [periplasm] + Phosphate [cytosol]
   Genes: msbA [SSON_0916]

206. Phosphatidylglycerol transport via ABC system (n-C16:1, periplasm)
   ATP [cytosol] + H2O [cytosol] + Phosphatidylglycerol (dihexadec-9-enoyl, n-C16:1) [cytosol] → ADP [cytosol] + H+ [cytosol] + Phosphatidylglycerol (dihexadec-9-enoyl, n-C16:1) [periplasm] + Phosphate [cytosol]
   Genes: msbA [SSON_0916]

207. Phosphatidylglycerol transport via ABC system (n-C18:0, periplasm)
   ATP [cytosol] + H2O [cytosol] + Phosphatidylglycerol (dioctadecanoyl, n-C18:0) [cytosol] → ADP [cytosol] + H+ [cytosol] + Phosphatidylglycerol (dioctadecanoyl, n-C18:0) [periplasm] + Phosphate [cytosol]
   Genes: msbA [SSON_0916]

208. Phosphatidylglycerol transport via ABC system (n-C18:1, periplasm)
   ATP [cytosol] + H2O [cytosol] + Phosphatidylglycerol (dioctadec-11-enoyl, n-C18:1) [cytosol] → ADP [cytosol] + H+ [cytosol] + Phosphatidylglycerol (dioctadec-11-enoyl, n-C18:1) [periplasm] + Phosphate [cytosol]
   Genes: msbA [SSON_0916]

209. L-phenylalanine reversible transport via proton symport (periplasm)
   H+ [periplasm] + L-Phenylalanine [periplasm] ⇌ H+ [cytosol] + L-Phenylalanine [cytosol]
   Genes: yddG [SSON_1651] or aroP [SSON_0120] or pheP [SSON_0527]

210. Phosphatidylglycerophosphate transport via ABC system (n-C12:0, periplasm)
   ATP [cytosol] + H2O [cytosol] + Phosphatidylglycerophosphate (didodecanoyl, n-C12:0) [cytosol] → ADP [cytosol] + H+ [cytosol] + Phosphatidylglycerophosphate (didodecanoyl, n-C12:0) [periplasm] + Phosphate [cytosol]
   Genes: msbA [SSON_0916]

211. Phosphatidylglycerophosphate transport via ABC system (n-C14:0, periplasm)
   ATP [cytosol] + H2O [cytosol] + Phosphatidylglycerophosphate (ditetradecanoyl, n-C14:0) [cytosol] → ADP [cytosol] + H+ [cytosol] + Phosphatidylglycerophosphate (ditetradecanoyl, n-C14:0) [periplasm] + Phosphate [cytosol]
   Genes: msbA [SSON_0916]

212. Phosphatidylglycerophosphate transport via ABC system (n-C14:1, periplasm)
   ATP [cytosol] + H2O [cytosol] + Phosphatidylglycerophosphate (ditetradec-7-enoyl, n-C14:1) [cytosol] → ADP [cytosol] + H+ [cytosol] + Phosphatidylglycerophosphate (ditetradec-7-enoyl, n-C14:1) [periplasm] + Phosphate [cytosol]
   Genes: msbA [SSON_0916]

213. Phosphatidylglycerophosphate transport via ABC system (n-C16:0, periplasm)
   ATP [cytosol] + H2O [cytosol] + Phosphatidylglycerophosphate (dihexadecanoyl, n-C16:0) [cytosol] → ADP [cytosol] + H+ [cytosol] + Phosphatidylglycerophosphate (dihexadecanoyl, n-C16:0) [periplasm] + Phosphate [cytosol]
   Genes: msbA [SSON_0916]

214. Phosphatidylglycerophosphate transport via ABC system (n-C16:1, periplasm)
   ATP [cytosol] + H2O [cytosol] + Phosphatidylglycerophosphate (dihexadec-9-enoyl, n-C16:1) [cytosol] → ADP [cytosol] + H+ [cytosol] + Phosphatidylglycerophosphate (dihexadec-9-enoyl, n-C16:1) [periplasm] + Phosphate [cytosol]
   Genes: msbA [SSON_0916]

215. Phosphatidylglycerophosphate transport via ABC system (n-C18:0, periplasm)
   ATP [cytosol] + H2O [cytosol] + Phosphatidylglycerophosphate (dioctadecanoyl, n-C18:0) [cytosol] → ADP [cytosol] + H+ [cytosol] + Phosphatidylglycerophosphate (dioctadecanoyl, n-C18:0) [periplasm] + Phosphate [cytosol]
   Genes: msbA [SSON_0916]

216. Phosphatidylglycerophosphate transport via ABC system (n-C18:1, periplasm)
   ATP [cytosol] + H2O [cytosol] + Phosphatidylglycerophosphate (dioctadec-11-enoyl, n-C18:1) [cytosol] → ADP [cytosol] + H+ [cytosol] + Phosphatidylglycerophosphate (dioctadec-11-enoyl, n-C18:1) [periplasm] + Phosphate [cytosol]
   Genes: msbA [SSON_0916]

217. NMN permease (periplasm)
   NMN [periplasm] → NMN [cytosol]
   Genes: pnuC [SSON_0703]

218. NMN transport via NMN glycohydrolase (periplasm), EC 3.2.2.14
   H2O [cytosol] + NMN [periplasm] → H+ [cytosol] + Nicotinamide [cytosol] + Alpha-D-Ribose 5-phosphate [cytosol]

219. Protoheme transport via ABC system (periplasm), EC 3.6.3.41
   ATP [cytosol] + H2O [cytosol] + Protoheme [cytosol] → ADP [cytosol] + H+ [cytosol] + Protoheme [periplasm] + Phosphate [cytosol]
   Genes: ccmA [SSON_2259] and ccmB [SSON_2258] and ccmC [SSON_2257] and ccmD [SSON_2256] and ccmE [SSON_2255]

220. Propanal transport via channel (periplasm)
   Propanal [cytosol] ⇌ Propanal [periplasm]

221. Na+/Propionate symporter (periplasm)
   Sodium [periplasm] + Propionate (n-C3:0) [periplasm] → Sodium [cytosol] + Propionate (n-C3:0) [cytosol]
   Genes: putP [SSON_1035]

222. Pantothenate sodium symporter (periplasm)
   Sodium [periplasm] + (R)-Pantothenate [periplasm] → Sodium [cytosol] + (R)-Pantothenate [cytosol]
   Genes: panF [SSON_3399]

223. 3-phenylpropionate transport via proton symport, reversible (periplasm)
   H+ [periplasm] + Phenylpropanoate [periplasm] ⇌ H+ [cytosol] + Phenylpropanoate [cytosol]
   Genes: hcaT [SSON_2618]

224. L-Prolinylglycine (Pro-Gly) transport via ABC system (periplasm)
   ATP [cytosol] + H2O [cytosol] + L-Prolinylglycine [periplasm] → ADP [cytosol] + H+ [cytosol] + Phosphate [cytosol] + L-Prolinylglycine [cytosol]
   Genes: dppA [SSON_3846] and dppB [SSON_3847] and dppC [SSON_3848] and dppD [SSON_3849] and dppF [SSON_3850]

225. Putrescine transport via ABC system (periplasm), EC 3.6.3.31
   ATP [cytosol] + H2O [cytosol] + Putrescine [periplasm] → ADP [cytosol] + H+ [cytosol] + Phosphate [cytosol] + Putrescine [cytosol]
   Genes: (potF [SSON_0839] and potG [SSON_0840] and potH [SSON_0841] and potI [SSON_0842]) or (potA [SSON_1144] and potB [SSON_1143] and potC [SSON_1142] and potD [SSON_1141]) or (SSON_1697 and SSON_1696 and ydcU and SSON_1694)

226. Putrescine/ornithine antiporter (periplasm)
   Ornithine [cytosol] + Putrescine [periplasm] ⇌ Ornithine [periplasm] + Putrescine [cytosol]
   Genes: potE [SSON_0643]

227. Arginine/ornithine antiporter (periplasm)
   L-Arginine [periplasm] + Ornithine [cytosol] ⇌ L-Arginine [cytosol] + Ornithine [periplasm]
   Genes: SSON_1555

228. Arginine/agmatine antiport (periplasm)
   Agmatine [cytosol] + L-Arginine [periplasm] ⇌ Agmatine [periplasm] + L-Arginine [cytosol]
   Genes: yjdE [SSON_4290]

229. L-arginine transport out via proton antiport (cytoplasm to periplasm)
   L-Arginine [cytosol] + H+ [periplasm] → L-Arginine [periplasm] + H+ [cytosol]
   Genes: yggA [SSON_3075]

230. L-arginine transport via ABC system (periplasm), EC 3.6.3.21
   L-Arginine [periplasm] + ATP [cytosol] + H2O [cytosol] → ADP [cytosol] + L-Arginine [cytosol] + H+ [cytosol] + Phosphate [cytosol]
   Genes: (argT [SSON_2368] and hisM [SSON_2365] and hisP [SSON_2364] and hisQ [SSON_2366]) or (artI [SSON_0848] and artJ [SSON_0845] and artM [SSON_0846] and artP [SSON_0849] and artQ [SSON_0847])

231. Ornithine transport via ABC system (periplasm), EC 3.6.3.21
   ATP [cytosol] + H2O [cytosol] + Ornithine [periplasm] → ADP [cytosol] + H+ [cytosol] + Ornithine [cytosol] + Phosphate [cytosol]
   Genes: argT [SSON_2368] and hisM [SSON_2365] and hisP [SSON_2364] and hisQ [SSON_2366]

232. L-proline transport via ABC system (periplasm)
   ATP [cytosol] + H2O [cytosol] + L-Proline [periplasm] → ADP [cytosol] + H+ [cytosol] + Phosphate [cytosol] + L-Proline [cytosol]
   Genes: proV [SSON_2822] and proW [SSON_2823] and proX [SSON_2824]

233. L-proline reversible transport via proton symport (periplasm)
   H+ [periplasm] + L-Proline [periplasm] ⇌ H+ [cytosol] + L-Proline [cytosol]
   Genes: proP [SSON_4286]

234. Na+/Proline-L symporter (periplasm)
   Sodium [periplasm] + L-Proline [periplasm] → Sodium [cytosol] + L-Proline [cytosol]
   Genes: putP [SSON_1035]

235. Psicoselysine transport via proton symport (periplasm)
   H+ [periplasm] + Psicoselysine [periplasm] → H+ [cytosol] + Psicoselysine [cytosol]
   Genes: yhfM [SSON_3502]

236. Putrescine transport in via proton symport
   H+ [periplasm] + Putrescine [periplasm] → H+ [cytosol] + Putrescine [cytosol]
   Genes: ycjJ [SSON_1844] or potE [SSON_0643]

237. Pyridoxamine import
   Pyridoxamine [periplasm] → Pyridoxamine [cytosol]

238. Pyridoxine import
   Pyridoxine [periplasm] → Pyridoxine [cytosol]

239. Pyridoxal import
   Pyridoxal [periplasm] → Pyridoxal [cytosol]

240. Quinate transport (periplasm)
   Quinate [periplasm] ⇌ Quinate [cytosol]

241. L-rhamnose transport via proton symport (periplasm)
   H+ [periplasm] + L-Rhamnose [periplasm] → H+ [cytosol] + L-Rhamnose [cytosol]
   Genes: rhaT [SSON_4077]

242. D-ribose transport via ABC system (periplasm), EC 3.6.3.17
   ATP [cytosol] + H2O [cytosol] + D-Ribose [periplasm] → ADP [cytosol] + H+ [cytosol] + Phosphate [cytosol] + D-Ribose [cytosol]
   Genes: yjfF [SSON_4412] and ytfQ [SSON_4409] and ytfR [SSON_4410] and ytfT [SSON_4411]

243. D-sorbitol transport via PEP:Pyr PTS (periplasm)
   Phosphoenolpyruvate [cytosol] + D-Sorbitol [periplasm] → Pyruvate [cytosol] + D-Sorbitol 6-phosphate [cytosol]
   Genes: ptsH [SSON_2504] and ptsI [SSON_2505] and srlA [SSON_2846] and srlB [SSON_2848] and srlE [SSON_2847]

244. Thymine transport out via proton antiport (periplasm)
   H+ [periplasm] + Thymine [cytosol] → H+ [cytosol] + Thymine [periplasm]

245. L-serine reversible transport via proton symport (periplasm)
   H+ [periplasm] + L-Serine [periplasm] ⇌ H+ [cytosol] + L-Serine [cytosol]
   Genes: sdaC [SSON_2953] or tdcC [SSON_3273]

246. L-serine via sodium symport (periplasm)
   Sodium [periplasm] + L-Serine [periplasm] → Sodium [cytosol] + L-Serine [cytosol]
   Genes: ygjU [SSON_3242]

247. Shikimate transport in via proton symport (periplasm)
   H+ [periplasm] + Shikimate [periplasm] → H+ [cytosol] + Shikimate [cytosol]
   Genes: shiA [SSON_4052]

248. Trehalose transport via PEP:Pyr PTS (periplasm), EC 2.7.1.69
   Phosphoenolpyruvate [cytosol] + Trehalose [periplasm] → Pyruvate [cytosol] + Alpha,alpha'-Trehalose 6-phosphate [cytosol]
   Genes: crr [SSON_2506] and ptsH [SSON_2504] and ptsI [SSON_2505] and treB [SSON_4421]

249. L-tryptophan reversible transport via proton symport (periplasm)
   H+ [periplasm] + L-Tryptophan [periplasm] ⇌ H+ [cytosol] + L-Tryptophan [cytosol]
   Genes: mtr [SSON_3307] or yddG [SSON_1651] or aroP [SSON_0120]

250. Sucrose transport via PEP:Pyr  (periplasm)
   Phosphoenolpyruvate [cytosol] + Sucrose [periplasm] → Pyruvate [cytosol] + Sucrose 6-phosphate [cytosol]
   Genes: crr [SSON_2506] and murP and ptsH [SSON_2504] and ptsI [SSON_2505]

251. L-tyrosine reversible transport via proton symport (periplasm)
   H+ [periplasm] + L-Tyrosine [periplasm] ⇌ H+ [cytosol] + L-Tyrosine [cytosol]
   Genes: yddG [SSON_1651] or tyrP [SSON_1211] or aroP [SSON_0120] or pheP [SSON_0527]

252. Sulfoacetate transport via ABC system (periplasm)
   ATP [cytosol] + H2O [cytosol] + Sulfoacetate [periplasm] → ADP [cytosol] + H+ [cytosol] + Phosphate [cytosol] + Sulfoacetate [cytosol]
   Genes: ycbO [SSON_0939] and ycbE [SSON_0936] and ycbM [SSON_0937]

253. L-valine reversible transport via proton symport (periplasm)
   H+ [periplasm] + L-Valine [periplasm] ⇌ H+ [cytosol] + L-Valine [cytosol]
   Genes: brnQ [SSON_0378] or (ygaH [SSON_2827] and SSON_2826)

254. Xanthine transport in via proton symport (periplasm)
   H+ [periplasm] + Xanthine [periplasm] → H+ [cytosol] + Xanthine [cytosol]
   Genes: yicE [SSON_3751]

255. Xanthine reversible transport (periplasm)
   Xanthine [periplasm] ⇌ Xanthine [cytosol]

256. D-xylose transport in via proton symport (periplasm)
   H+ [periplasm] + D-Xylose [periplasm] → H+ [cytosol] + D-Xylose [cytosol]
   Genes: xylE [SSON_4209]

257. D-tartrate transport via proton symport (3 H) (periplasm)
   3 H+ [periplasm] + D-tartrate [periplasm] → 3 H+ [cytosol] + D-tartrate [cytosol]
   Genes: dcuB [SSON_4300]

258. Taurine transport via ABC system (periplasm), EC 3.6.3.36
   ATP [cytosol] + H2O [cytosol] + Taurine [periplasm] → ADP [cytosol] + H+ [cytosol] + Phosphate [cytosol] + Taurine [cytosol]
   Genes: tauA [SSON_0343] and tauB [SSON_0344] and tauC [SSON_0345]

259. Uracil transport in via proton symport (periplasm)
   H+ [periplasm] + Uracil [periplasm] → H+ [cytosol] + Uracil [cytosol]
   Genes: uraA [SSON_2579]

260. Uracil transport in via proton symport (periplasm)
   H+ [periplasm] + Uracil [periplasm] ⇌ H+ [cytosol] + Uracil [cytosol]
   Genes: ycdG [SSON_1024]

261. Urea transport via facilitate diffusion (periplasm)
   Urea [periplasm] ⇌ Urea [cytosol]
   Genes: glpF [SSON_4096]

262. Uridine transport in via proton symport (periplasm)
   H+ [periplasm] + Uridine [periplasm] → H+ [cytosol] + Uridine [cytosol]
   Genes: nupC [SSON_2485] or nupG [SSON_3232]

263. L-valine transport via ABC system (periplasm)
   ATP [cytosol] + H2O [cytosol] + L-Valine [periplasm] → ADP [cytosol] + H+ [cytosol] + Phosphate [cytosol] + L-Valine [cytosol]
   Genes: livF [SSON_3692] and livG [SSON_3693] and livH [SSON_3695] and livJ [SSON_3698] and livM [SSON_3694]

264. Thiol:disulfide reductase (DsbC)
   Protein disulfide isomerase II (oxidized) [periplasm] + Fused thiol:disulfide interchange protein (reduced) [cytosol] → Protein disulfide isomerase II (reduced) [periplasm] + Fused thiol:disulfide interchange protein (oxidized) [cytosol]
   Genes: dsbC [SSON_3046] and dsbD [SSON_4319]

265. Thiol:disulfide reductase (DsbG)
   Fused thiol:disulfide interchange protein (reduced) [cytosol] + Periplasmic disulfide isomerase/thiol-disulphide oxidase (oxidized) [periplasm] → Fused thiol:disulfide interchange protein (oxidized) [cytosol] + Periplasmic disulfide isomerase/thiol-disulphide oxidase (reduced) [periplasm]
   Genes: dsbD [SSON_4319] and dsbG [SSON_0556]

266. Thymidine transport in via proton symport (periplasm)
   H+ [periplasm] + Thymidine [periplasm] → H+ [cytosol] + Thymidine [cytosol]
   Genes: nupC [SSON_2485] or nupG [SSON_3232]

267. Thiamine transport via ABC system (periplasm)
   ATP [cytosol] + H2O [cytosol] + Thiamin [periplasm] → ADP [cytosol] + H+ [cytosol] + Phosphate [cytosol] + Thiamin [cytosol]
   Genes: tbpA [SSON_0074] and yabK [SSON_0073] and yabJ [SSON_0072]

268. 4-hydroxy-L-threonine transport
   4-Hydroxy-L-threonine [periplasm] + H+ [periplasm] ⇌ 4-Hydroxy-L-threonine [cytosol] + H+ [cytosol]
   Genes: tdcC [SSON_3273]

269. 1-deoxy-d-xyluose transport
   1-deoxy-D-xylulose [periplasm] + H+ [periplasm] → 1-deoxy-D-xylulose [cytosol] + H+ [cytosol]

270. L-arabinose transport via ABC system (periplasm), EC 3.6.3.17
   L-Arabinose [periplasm] + ATP [cytosol] + H2O [cytosol] → ADP [cytosol] + L-Arabinose [cytosol] + H+ [cytosol] + Phosphate [cytosol]
   Genes: araF [SSON_1217] and araG [SSON_1218] and araH [SSON_1219]

271. L-arabinose transport via proton symport (periplasm)
   L-Arabinose [periplasm] + H+ [periplasm] ⇌ L-Arabinose [cytosol] + H+ [cytosol]
   Genes: araE [SSON_3001]

272. L-arabinose transport via proton antiport (periplasm)
   L-Arabinose [cytosol] + H+ [periplasm] → L-Arabinose [periplasm] + H+ [cytosol]
   Genes: ydeA [SSON_1600]

273. Citrate transport out via proton antiport (periplasm)
   Citrate [cytosol] + H+ [periplasm] → Citrate [periplasm] + H+ [cytosol]

274. Citrate transport via succinate antiport (periplasm)
   Citrate [periplasm] + Succinate [cytosol] → Citrate [cytosol] + Succinate [periplasm]
   Genes: ybdS [SSON_0564]

275. Succinate transport via proton symport (2 H) (periplasm)
   2 H+ [periplasm] + Succinate [periplasm] → 2 H+ [cytosol] + Succinate [cytosol]
   Genes: dctA [SSON_3863]

276. Succinate:fumarate antiporter (periplasm)
   Fumarate [periplasm] + Succinate [cytosol] → Fumarate [cytosol] + Succinate [periplasm]
   Genes: dcuB [SSON_4300] or dcuC [SSON_0574] or dcuA [SSON_4321] Closed in the default model.

277. Succintate transport via proton symport (3 H) (periplasm)
   3 H+ [periplasm] + Succinate [periplasm] → 3 H+ [cytosol] + Succinate [cytosol]
   Genes: dcuB [SSON_4300] or dcuA [SSON_4321]

278. Succinate:malate antiporter (periplasm)
   L-Malate [periplasm] + Succinate [cytosol] → L-Malate [cytosol] + Succinate [periplasm]
   Genes: dcuA [SSON_4321] or dcuB [SSON_4300] or dcuC [SSON_0574] Closed in the default model.

279. L-malate transport out via proton antiport (periplasm)
   H+ [periplasm] + L-Malate [cytosol] → H+ [cytosol] + L-Malate [periplasm]

280. Malate transport via proton symport (2 H) (periplasm)
   2 H+ [periplasm] + L-Malate [periplasm] → 2 H+ [cytosol] + L-Malate [cytosol]
   Genes: dctA [SSON_3863]

281. Malate transport via proton symport (3 H) (periplasm)
   3 H+ [periplasm] + L-Malate [periplasm] → 3 H+ [cytosol] + L-Malate [cytosol]
   Genes: dcuB [SSON_4300] or dcuA [SSON_4321]

282. Tartrate/succinate antiporter (periplasm)
   Succinate [cytosol] + L-tartrate [periplasm] ⇌ Succinate [periplasm] + L-tartrate [cytosol]
   Genes: ygjE [SSON_3200]

283. Succinate:D-tartrate antiporter (periplasm)
   Succinate [cytosol] + D-tartrate [periplasm] → Succinate [periplasm] + D-tartrate [cytosol]
   Genes: dcuB [SSON_4300] Closed in the default model.

284. Succinate:aspartate antiporter (periplasm)
   L-Aspartate [periplasm] + Succinate [cytosol] → L-Aspartate [cytosol] + Succinate [periplasm]
   Genes: dcuA [SSON_4321] or dcuB [SSON_4300] or dcuC [SSON_0574] Closed in the default model.

285. Succinate transport out via proton antiport (periplasm)
   H+ [periplasm] + Succinate [cytosol] → H+ [cytosol] + Succinate [periplasm]

286. D-carnitine transport via ABC system (periplasm)
   ATP [cytosol] + D-Carnitine [periplasm] + H2O [cytosol] → ADP [cytosol] + D-Carnitine [cytosol] + H+ [cytosol] + Phosphate [cytosol]
   Genes: proV [SSON_2822] and proW [SSON_2823] and proX [SSON_2824]

287. D-carnitine outward transport (H+ antiport)
   D-Carnitine [periplasm] + H+ [periplasm] ⇌ D-Carnitine [cytosol] + H+ [cytosol]
   Genes: proP [SSON_4286]

288. L-carnitine/D-carnitine antiporter (periplasm)
   D-Carnitine [cytosol] + L-Carnitine [periplasm] → D-Carnitine [periplasm] + L-Carnitine [cytosol]
   Genes: caiT [SSON_0048]

289. L-cysteine export via ABC system (cytoplasm to periplasm), EC 3.6.3.21
   ATP [cytosol] + L-Cysteine [cytosol] + H2O [cytosol] → ADP [cytosol] + L-Cysteine [periplasm] + H+ [cytosol] + Phosphate [cytosol]
   Genes: cydC [SSON_0887] and cydD [SSON_0888]

290. L-cysteine uptake via ABC system (periplasm), EC 3.6.3.21
   ATP [cytosol] + L-Cysteine [periplasm] + H2O [cytosol] → ADP [cytosol] + L-Cysteine [cytosol] + H+ [cytosol] + Phosphate [cytosol]

291. L-cysteine export via facilitated transport
   L-Cysteine [cytosol] → L-Cysteine [periplasm]
   Genes: yfiK [SSON_2704]

292. Formate transport via proton symport (uptake only, periplasm)
   Formate [periplasm] + H+ [periplasm] → Formate [cytosol] + H+ [cytosol]
   Genes: focA [SSON_0905]

293. Formate transport via diffusion (cytoplasm to periplasm)
   Formate [cytosol] → Formate [periplasm]
   Genes: focA [SSON_0905]

294. Glutathione export via ABC system (cytoplasm to periplasm)
   ATP [cytosol] + Reduced glutathione [cytosol] + H2O [cytosol] → ADP [cytosol] + Reduced glutathione [periplasm] + H+ [cytosol] + Phosphate [cytosol]
   Genes: cydC [SSON_0887] and cydD [SSON_0888]

295. Reduced glutathione via ABC system (periplasm)
   ATP [cytosol] + Reduced glutathione [periplasm] + H2O [cytosol] → ADP [cytosol] + Reduced glutathione [cytosol] + H+ [cytosol] + Phosphate [cytosol]
   Genes: SSON_0811 and SSON_0812 and SSON_0813 and SSON_0814

296. L-lysine transport via ABC system (periplasm), EC 3.6.3.21
   ATP [cytosol] + H2O [cytosol] + L-Lysine [periplasm] → ADP [cytosol] + H+ [cytosol] + L-Lysine [cytosol] + Phosphate [cytosol]
   Genes: argT [SSON_2368] and hisM [SSON_2365] and hisP [SSON_2364] and hisQ [SSON_2366]

297. L-lysine transport out via proton antiport (cytoplasm to periplasm)
   H+ [periplasm] + L-Lysine [cytosol] → H+ [cytosol] + L-Lysine [periplasm]
   Genes: yggA [SSON_3075]

298. L-lysine transport in via proton symport (periplasm)
   H+ [periplasm] + L-Lysine [periplasm] → H+ [cytosol] + L-Lysine [cytosol]
   Genes: lysP [SSON_2212]

299. Spermidine transport via ABC system (periplasm), EC 3.6.3.31
   ATP [cytosol] + H2O [cytosol] + Spermidine [periplasm] → ADP [cytosol] + H+ [cytosol] + Phosphate [cytosol] + Spermidine [cytosol]
   Genes: (potA [SSON_1144] and potB [SSON_1143] and potC [SSON_1142] and potD [SSON_1141]) or (SSON_1697 and SSON_1696 and ydcU and SSON_1694)

300. Spermidine transport out via proton antiport (periplasm)
   H+ [periplasm] + Spermidine [cytosol] → H+ [cytosol] + Spermidine [periplasm]
   Genes: SSON_1561 and SSON_1560

301. L-threonine transport via ABC system (periplasm)
   ATP [cytosol] + H2O [cytosol] + L-Threonine [periplasm] → ADP [cytosol] + H+ [cytosol] + Phosphate [cytosol] + L-Threonine [cytosol]
   Genes: livF [SSON_3692] and livG [SSON_3693] and livH [SSON_3695] and livJ [SSON_3698] and livM [SSON_3694]

302. L-threonine efflux transport via proton antiport (periplasm)
   H+ [periplasm] + L-Threonine [cytosol] → H+ [cytosol] + L-Threonine [periplasm]
   Genes: ybiF [SSON_0793] or yigJ [SSON_3997]

303. L-threonine reversible transport via proton symport (periplasm)
   H+ [periplasm] + L-Threonine [periplasm] ⇌ H+ [cytosol] + L-Threonine [cytosol]
   Genes: tdcC [SSON_3273]

304. L-threonine  via sodium symport (periplasm)
   Sodium [periplasm] + L-Threonine [periplasm] → Sodium [cytosol] + L-Threonine [cytosol]
   Genes: ygjU [SSON_3242]

305. D-arabinose transport via proton symport (periplasm)
   D Arabinose [periplasm] + H+ [periplasm] ⇌ D Arabinose [cytosol] + H+ [cytosol]
   Genes: araE [SSON_3001]

306. D-arabinose transport via proton antiport (periplasm)
   D Arabinose [cytosol] + H+ [periplasm] → D Arabinose [periplasm] + H+ [cytosol]
   Genes: ydeA [SSON_1600]

307. D-arabinose transport via ABC system (periplasm)
   D Arabinose [periplasm] + ATP [cytosol] + H2O [cytosol] → ADP [cytosol] + D Arabinose [cytosol] + H+ [cytosol] + Phosphate [cytosol]
   Genes: araF [SSON_1217] and araG [SSON_1218] and araH [SSON_1219]

Subsystem: Transport, Inner Membrane